Gentamicin C1a (cpd00674) in ModelSEED biochemistry

formula C19H44N5O7, charge 5, mass 454.0; SMILES C[NH2+][C@@H]1[C@@H](O)[C@@H](O[C@@H]2[C@@H](O)[C@H](O[C@H]3O[C@H](C[NH3+])CC[C@H]3[NH3+])[C@@H]([NH3+])C[C@H]2[NH3+])OC[C@]1(C)O; InChIKey VEGXETMJINRLTH-BOZYPMBZSA-S

Synonyms: (1R,2S,3S,4R,6S)-4,6-diammmonio-3-[3-deoxy-4-C-methyl-3-(methylammonio)-beta-L-arabinopyranosyloxy]-2-hydroxycyclohexyl 2,6-diamino-2,3,4,6-tetradeoxy-alpha-D-erythro-hexopyranoside; gentamycin C1a

KEGG C00908; MetaCyc CPD-14216; ChEBI 58530

Formed in:
- H2O [inside] + ATP [inside] + Gentamicin C1a [inside] => ADP [inside] + Phosphate [inside] + H+ [inside] + Gentamicin C1a [outside] (rxn18832, EC 3.6.3.44)
- JI-20A + 2 Donor-H2 <=> 2 H2O + Gentamicin C1a + 2 Acceptor (rxn23491)
- 2 Donor-H2 + 3'-phospho-JI-20A <=> H2O + Phosphate + Gentamicin C1a + 2 Acceptor (rxn43887)
Consumed in:
- Acetyl-CoA + Gentamicin C1a <=> CoA + H+ + N2'-Acetylgentamicin C1a (rxn02191, EC 2.3.1.59)
- S-Adenosyl-L-methionine + Gentamicin C1a <=> S-Adenosyl-homocysteine + H+ + Sagamicin (rxn43531)